Felodipine Predicted Metabolism Pathway (SMP0174581)

Organism: Homo sapiens
Category: Metabolic

Summary
Metabolites of Felodipine are predicted with biotransformer.

Proteins
Cytochrome P450 3A4 (CYP3A4, P08684)

Compounds and other labels in the diagram
Felodipine; Liver

References
PMID 35536252, PMID 11181494, PMID 3460094, PMID 3267210